MNXR204575: reaction in the MetaNetX namespace

Reaction: PMF [side 1] + caffeic acid [side 1] = PMF [side 2] + caffeic acid [side 2]
Mass and charge balanced. Transport between compartments.

The same reaction in each source database:
- VMH DHCINNMt2r: h [extracellular] + 2,3-dihydroxicinnamic acid [extracellular] => h [cytosol] + 2,3-dihydroxicinnamic acid [cytosol]
- VMH DHCINNMt2rpp: h [periplasm] + 2,3-dihydroxicinnamic acid [periplasm] => h [cytosol] + 2,3-dihydroxicinnamic acid [cytosol]
